IMP biosynthesis via de novo pathway in Streptococcus pyogenes serotype M12 (strain MGAS2096)

Class: Purine metabolism

Sub-pathway: 5-amino-1-(5-phospho-D-ribosyl)imidazole from N(2)-formyl-N(1)-(5-phospho-D-ribosyl)glycinamide
Step 2 of 2: Phosphoribosylformylglycinamidine cyclo-ligase, gene purM (MGAS2096_Spy0026), UniProt Q1JE80, EC 6.3.3.1
  2-formamido-N(1)-(5-O-phospho-beta-D-ribosyl)acetamidine + ATP = 5-amino-1-(5-phospho-beta-D-ribosyl)imidazole + ADP + phosphate + H(+) [RHEA:23032]
  Location: Cytoplasm
  Evidence for the pathway: by sequence model

Sub-pathway: 5-formamido-1-(5-phospho-D-ribosyl)imidazole-4-carboxamide from 5-amino-1-(5-phospho-D-ribosyl)imidazole-4-carboxamide (10-formyl THF route)
Step 1 of 1: Bifunctional purine biosynthesis protein PurH, gene purH (MGAS2096_Spy0028), UniProt Q1JE78, EC 2.1.2.3, 3.5.4.10
  (6R)-10-formyltetrahydrofolate + 5-amino-1-(5-phospho-beta-D-ribosyl)imidazole-4-carboxamide = 5-formamido-1-(5-phospho-D-ribosyl)imidazole-4-carboxamide + (6S)-5,6,7,8-tetrahydrofolate [RHEA:22192]
  IMP + H2O = 5-formamido-1-(5-phospho-D-ribosyl)imidazole-4-carboxamide [RHEA:18445]
  Evidence for the pathway: by sequence model

Sub-pathway: IMP from 5-formamido-1-(5-phospho-D-ribosyl)imidazole-4-carboxamide
Step 1 of 1: Bifunctional purine biosynthesis protein PurH, gene purH (MGAS2096_Spy0028), UniProt Q1JE78, EC 2.1.2.3, 3.5.4.10
  (6R)-10-formyltetrahydrofolate + 5-amino-1-(5-phospho-beta-D-ribosyl)imidazole-4-carboxamide = 5-formamido-1-(5-phospho-D-ribosyl)imidazole-4-carboxamide + (6S)-5,6,7,8-tetrahydrofolate [RHEA:22192]
  IMP + H2O = 5-formamido-1-(5-phospho-D-ribosyl)imidazole-4-carboxamide [RHEA:18445]
  Evidence for the pathway: by sequence model
